Organism: Homo sapiens

Steps (the source gives no order):

Step 1: Cleavage of Procaspase-7 by the apoptosome
Inputs: CASP7(2-303) dimer + ATP
Outputs: ADP + Caspase-7
Compartment: cytosol
Catalyst: CYCSC:APAF1:CASP9, cysteine-type endopeptidase activity (active unit: Cleaved Caspase-9) (EC 3.4.22.-)
Inhibitors (-): XIAP
Caspases-3 and -7 are directly cleaved downstream of caspase-9 in the cytochrome c/Apaf-1-inducible caspase cascade (Slee et al., 1999).
Where:
  CASP7(2-303) dimer = complex of 2 CASP7(2-303)
  Caspase-7 = complex of 2 caspase-7 heterodimer
  caspase-7 heterodimer = complex of CASP7(24-198), CASP7(207-303)
  CYCSC:APAF1:CASP9 = complex of 7 APAF1:CYCS, 2 Cleaved Caspase-9
  APAF1:CYCS = complex of CYCS, APAF1
  Cleaved Caspase-9 = complex of CASP9(331-416), CASP9 p35
PMID: 9922454, 16916640, 11752425, 12824163, 11701129
Follows, from another pathway: Cleavage of Procaspase‑9 to caspase‑9
Leads on, in another pathway, to: XIAP binds CASP7; Caspase-mediated cleavage of GAS2; Caspase-mediated cleavage of vimentin at DSVD (85); Caspase-7 translocates to the nucleus; Caspase-mediated cleavage of FADK 1

Step 2: Cleavage of Procaspase-3 by the apoptosome
Inputs: CASP3(1-277) dimer + ATP
Outputs: Caspase-3 + ADP
Compartment: cytosol
Catalyst: CYCSC:APAF1:CASP9, cysteine-type endopeptidase activity (active unit: Cleaved Caspase-9) (EC 3.4.22.-)
Inhibitors (-): XIAP
Caspases-3 and -7 are directly cleaved downstream of caspase-9 in the cytochrome c/Apaf-1-inducible caspase cascade (Slee et al., 1999).
Where:
  CASP3(1-277) dimer = complex of 2 CASP3(1-277)
  Caspase-3 = complex of 2 Caspase-3 heterodimer
  Caspase-3 heterodimer = complex of CASP3(29-175), CASP3(176-277)
PMID: 9922454, 10206961, 23650375, 9390557
Follows, from another pathway: Cleavage of Procaspase‑9 to caspase‑9
Leads on, in another pathway, to: Caspase mediated cleavage of APC; Caspase-mediated cleavage of Etk; Caspase-mediated cleavage of GAS2; Caspase-mediated cleavage of MASK; Caspase-mediated cleavage of Acinus; Caspase-mediated cleavage of alpha adducin; Caspase 3-mediated cleavage of PKC delta; Caspase-mediated cleavage of farnesyltransferase/geranyl- geranyltransferase subunit alpha; Caspase-mediated cleavage of Desmoglein 2; Caspase mediated cleavage of HIP-55; Caspase-mediated cleavage of PKC theta; Caspase-mediated cleavage of E-Cadherin; Caspase-mediated cleavage of vimentin at DSVD (85); Translocation of caspase-3 to the nucleus; CASP3 cleaves GSDME; Caspase mediated cleavage of alpha-II-Fodrin; XIAP binds CASP3; Caspase mediated cleavage of beta-catenin; Caspase-mediated cleavage of Rock-1; Caspase-mediated cleavage of Desmoglein 3; Cleavage of PAK-2 at 212; Caspase-mediated cleavage of gelsolin; Caspase mediated cleavage of C-IAP1; Caspase-mediated cleavage of Desmoglein 1; Caspase-mediated cleavage of Tau

Members (6): APAF1, CASP3, CASP7, CASP9, CYCS, XIAP

Name of the pathway: Activation of caspases through apoptosome-mediated cleavage
Reactome R-HSA-111459; GO: apoptotic signaling pathway (GO:0097190)

Part of: Cytochrome c-mediated apoptotic response

Procaspase-3 and 7 are cleaved by the apoptosome.
PMID: 9922454, 9390557